Curated chemical-gene interactions, Comparative Toxicogenomics Database
Organism: Rattus norvegicus

The compound results in increased expression of mRNA:
- Abcc3, App, Cyp2c6, Cyp3a23-3a1, Gsta3, Pir, UGT2B17, Zdhhc2 (PMID 32679240)

The compound results in decreased expression of mRNA:
- Klf9 (PMID 32679240)

Effects on cell and tissue processes:
- the compound affects regulation of cell size, in Hepatocytes (PMID 32679240)

Compound: hexachlorocyclopentadienyl-dibromocyclooctane (MeSH C527454)
